Organism: Rhodospirillum centenum (strain ATCC 51521 / SW)

Sub-pathway: L-leucine from 3-methyl-2-oxobutanoate
Step 2 of 4: 3-isopropylmalate dehydratase small subunit, gene leuD (RC1_3961), UniProt B6IYC9, EC 4.2.1.33
  (2R,3S)-3-isopropylmalate = (2S)-2-isopropylmalate [RHEA:32287]
  Evidence for the pathway: by sequence model

Pathway: L-leucine biosynthesis (amino-acid biosynthesis) in Rhodospirillum centenum (strain ATCC 51521 / SW).
